Proposed butadiene biosynthesis pathway in M
Metabolic engineering of Methylobacterium extorquens AM1 for the production of butadiene precursor. Jing Yang, et al. Microb Cell Fact. 2018;17:194. PMC6300920, F1

Proposed butadiene biosynthesis pathway in M. extorquens AM1. Blue lines represent methylotrophic pathways used for methanol assimilation. Green solid lines represent the partial butadiene pathway studied in this work. Black lines represent the isoprene biosynthesis pathway as a comparison. HMGR: 3-hydroxy-3-methyl-glutaryl-CoA reductase; MK: mevalonate kinase; PMK: phosphomevalonate kinase; MVD: mevalonate-5-diphosphate decarboxylase; IDI: isopentenyl pyrophosphate isomerase; ISPS: isoprene synthase; ADHE2: aldehyde/alcohol dehydrogenase; THK: hydroxyethylthiazole kinase; IPK: isopentenyl phosphate kinase
